KCNH8: innate immunity interactions
Curated in InnateDB. Organism: Homo sapiens.

- KCNH8 interacts with CD69 (physical association; CD69 dna). chromatin immunoprecipitation assay, T cell, T-lymphocyte cell line, PMID 25801305